Data on one enzyme class from the literature (BRENDA) (part 10 of 17)
Reaction: 2 glutathione +

kcat:
- 0.076 s-1 for glutathione disulfide (pH 7.5, 37°C); Neospora caninum [Venancio-Brochi 2021]
- 0.08 s-1 for 6,7-dimethylquinoline-5,8-dione (25°C); Plasmodium falciparum [Morin 2008]
- 0.08 s-1 for NADPH (pH 7.5, 37°C); Neospora caninum [Venancio-Brochi 2021]
- 0.1 s-1 for 1,8-dihydroxy-9,10-anthraquinone (pH 7.0, 0.1 M potassium phosphate, 1 mM EDTA, 25°C); Plasmodium falciparum [Grellier 2010]
- 0.1 s-1 for diethyl [2,5-bis(aziridin-1-yl)-3,6-dioxocyclohexa-1,4-diene-1,4-diyl]biscarbamate (kcat_Km above 0.8 1/sec*mM, pH 7.0, 0.1 M potassium phosphate, 1 mM EDTA, 25°Ckcat above 0.1 1/sec, pH 7.0, 0.1 M potassium phosphate, 1 mM EDTA, 25°C); Plasmodium falciparum [Grellier 2010]
- 0.11 s-1 for 1,4-dihydroxy-9,10-anthraquinone (pH 7.0, 0.1 M potassium phosphate, 1 mM EDTA, 25°C); Plasmodium falciparum [Grellier 2010]
- 0.11 s-1 for 6,7-dimethylquinoline-5,8-dione (25°C); Homo sapiens [Morin 2008]
- 0.13 s-1 for 7-methylquinoline-5,8-dione (25°C); Homo sapiens [Morin 2008]
- 0.14 s-1 for 2-methyl-1,4-naphthoquinone (pH 7.0, 0.1 M potassium phosphate, 1 mM EDTA, 25°C); Plasmodium falciparum [Grellier 2010]
- 0.16 s-1 for diallyl trisulfide; Homo sapiens [Gallwitz 1999]
- 0.16 s-1 for menadione (25°C); Homo sapiens, Plasmodium falciparum [Morin 2008]
- 0.16 s-1 for trypanothione (pH 7.5); Homo sapiens [Henderson 1991]
- 0.19 s-1 for GSSG (truncated recombinant enzyme (lacking the last two amino acids Sec597-Gly598), in 150 mM potassium phosphate pH 7.0, at 37°C); Schistosoma mansoni [Angelucci 2008]
- 0.2 s-1 for trimethyl-1,4-benzoquinone (pH 7.0, 0.1 M potassium phosphate, 1 mM EDTA, 25°C); Plasmodium falciparum [Grellier 2010]
- 0.22 s-1 for 9,10-phenanthrene quinone (pH 7.0, 0.1 M potassium phosphate, 1 mM EDTA, 25°C); Plasmodium falciparum [Grellier 2010]
- 0.3 s-1 for tetramethyl-1,4-benzoquinone (pH 7.0, 0.1 M potassium phosphate, 1 mM EDTA, 25°C); Plasmodium falciparum [Grellier 2010]
- 0.34 s-1 for (E)-ajoene; Homo sapiens [Gallwitz 1999]
- 0.34 s-1 for quinoxaline-5,8-dione (25°C); Homo sapiens [Morin 2008]
- 0.35 s-1 for 6-methylquinoline-5,8-dione (25°C); Homo sapiens, Plasmodium falciparum [Morin 2008]
- 0.35 s-1 for quinoxaline-5,8-dione (25°C); Plasmodium falciparum [Morin 2008]
- 0.39 s-1 for 7-methylquinoline-5,8-dione (25°C); Plasmodium falciparum [Morin 2008]
- 1 s-1 for 1,4-Naphthoquinone (pH 7.0, 0.1 M potassium phosphate, 1 mM EDTA, 25°C); Plasmodium falciparum [Grellier 2010]
- 1.08 s-1 for 1,4-Naphthoquinone (25°C); Homo sapiens, Plasmodium falciparum [Morin 2008]
- 1.1 s-1 for 2,6-dimethyl-1,4-benzoquinone (pH 7.0, 0.1 M potassium phosphate, 1 mM EDTA, 25°C); Plasmodium falciparum [Grellier 2010]
- 1.2 s-1 for 5,5'-dithiobis(2-nitrobenzoic acid) (truncated recombinant enzyme (lacking the last two amino acids Sec597-Gly598), in 100 mM potassium phosphate pH 7.0, at 25°C); Schistosoma mansoni [Angelucci 2008]
- 1.47 s-1 for (E)-ajoene (+ GSH); Homo sapiens [Gallwitz 1999]
- 1.55 s-1 for quinoline-5,8-dione (25°C); Plasmodium falciparum [Morin 2008]
- 101.7 s-1 for trypanothione (pH 7.5, wild-type enzyme); Escherichia coli [Henderson 1991]
- 120 s-1 for glutathione disulfide (pH 7.4, 25°C); Plasmodium falciparum [Savvides 2002]
- 13.55 s-1 for NADPH (enzyme variant GR2, pH 7.6, 22°C); Populus trichocarpa [Liu 2020]
- 14.08 s-1 for NADPH (enzyme variant GR1.2, pH 7.6, 22°C); Populus trichocarpa [Liu 2020]
- 16 s-1 for 5,5'-dithiobis(2-nitrobenzoic acid) (full length enzyme, in 100 mM potassium phosphate pH 7.0, at 25°C); Schistosoma mansoni [Angelucci 2008]
- 165 s-1 for glutathione disulfide (pH 7.4, 25°C); Homo sapiens [Savvides 2002]
- 19.57 s-1 for glutathione disulfide (enzyme variant GR2, pH 7.6, 22°C); Populus trichocarpa [Liu 2020]
- 2 s-1 for glutathione disulfide (mutant enzyme, pH 7.4, 25°C); Plasmodium falciparum [Savvides 2002]
- 2.23 s-1 for quinoline-5,8-dione (25°C); Homo sapiens [Morin 2008]
- 2.6 s-1 for (Z)-ajoene; Homo sapiens [Gallwitz 1999]
- 2.95 s-1 for glutathione disulfide (pH 7.8, 37°C); Haemonchus contortus [Plancarte 2017]
- 20.8 s-1 for trypanothione (recombinant glutathione-trypanothione reductase-like enzyme); Homo sapiens [Stoll 1997]
- 210 s-1 for GSSG; Homo sapiens [Schirmer 1989, Worthington 1976, Stoll 1997]
- 210 s-1 for GSSG (pH 7.5); Homo sapiens [Henderson 1991]
- 217 s-1 for NADPH (4°C, pH not specified in the publication); Colwellia psychrerythraea [Ji 2015]
- 23.43 s-1 for glutathione disulfide (enzyme variant GR1.1, pH 7.6, 22°C); Populus trichocarpa [Liu 2020]
- 29.28 s-1 for NADPH (enzyme variant GR1.1, pH 7.6, 22°C); Populus trichocarpa [Liu 2020]
- 317 s-1 for GSSG; Euglena gracilis [Montrichard 1999]
- 32.5 s-1 for NADH; Xanthomonas campestris [Loprasert 2005]
- 367 s-1 for NADPH (recombinant enzyme); Anabaena sp. [Jiang 1999]
- 37.5 s-1 for NADPH; Xanthomonas campestris [Loprasert 2005]
- 38 s-1 for NADH (recombinant enzyme); Anabaena sp. [Jiang 1999]
- 463.3 s-1 for NADPH (recombinant Glr1); Saccharomyces cerevisiae [Yu 2007]
- 48.3 s-1 for glutathione disulfide (reoxidation); Homo sapiens [Williams 1976]
- 5 s-1 for 2,5-bis(aziridin-1-yl)cyclohexa-2,5-diene-1,4-dione (pH 7.0, 0.1 M potassium phosphate, 1 mM EDTA, 25°CpH 7.0, 0.1 M potassium phosphate, 1 mM EDTA, 25°C); Plasmodium falciparum [Grellier 2010]
- 5 s-1 for glutathione disulfide (mutant enzyme, pH 7.4, 25°C); Homo sapiens [Savvides 2002]
- 5.5 s-1 for 5-hydroxy-1,4-naphthoquinone (pH 7.0, 0.1 M potassium phosphate, 1 mM EDTA, 25°C); Plasmodium falciparum [Grellier 2010]
- 50.14 s-1 for glutathione disulfide (in 100 mM potassium phosphate buffer (pH 8.0), at 25°C); Ipomoea batatas [Chen 2009]
- 53.72 s-1 for NADPH (in 100 mM potassium phosphate buffer (pH 8.0), at 25°C); Ipomoea batatas [Chen 2009]
- 538.3 s-1 for GSSG (pH 7.5, mutant enzyme N21R); Escherichia coli [Henderson 1991]
- 7 s-1 for 5,8-Dihydroxy-1,4-naphthoquinone (pH 7.0, 0.1 M potassium phosphate, 1 mM EDTA, 25°C); Plasmodium falciparum [Grellier 2010]
- 700 s-1 for NADPH (25°C, pH not specified in the publication); Colwellia psychrerythraea [Ji 2015]
- 733.3 s-1 for GSSG (pH 7.5, wild-type enzyme); Escherichia coli [Henderson 1991]
- 85 s-1 for trypanothione (pH 7.5, mutant enzyme N21R); Escherichia coli [Henderson 1991]
- 9.94 s-1 for glutathione disulfide (enzyme variant GR1.2, pH 7.6, 22°C); Populus trichocarpa [Liu 2020]
- 900 s-1 for NADPH (native Glr1); Saccharomyces cerevisiae [Yu 2007]
- 95.78 s-1 for glutathione disulfide (pH 7.5, 25°C); Psychrobacter sp. ANT206 [Wang 2020]
- 95.78 s-1 for NADPH (pH 7.5, 25°C); Psychrobacter sp. ANT206 [Wang 2020]

kcat/KM:
- 0.1 mM-1 s-1 for 2,5-bis(aziridin-1-yl)-3,6-dimethylcyclohexa-2,5-diene-1,4-dione (kcat_Km above 0.1 1/sec*mM, pH 7.0, 0.1 M potassium phosphate, 1 mM EDTA, 25°C); Plasmodium falciparum [Grellier 2010]
- 0.25 mM-1 s-1 for 2,5-bis(aziridin-1-yl)-3-(hydroxymethyl)-6-methylcyclohexa-2,5-diene-1,4-dione (kcat_Km above 0.25 1/sec*mM, pH 7.0, 0.1 M potassium phosphate, 1 mM EDTA, 25°C); Plasmodium falciparum [Grellier 2010]
- 0.4 mM-1 s-1 for 1,8-dihydroxy-9,10-anthraquinone (pH 7.0, 0.1 M potassium phosphate, 1 mM EDTA, 25°C); Plasmodium falciparum [Grellier 2010]
- 0.65 mM-1 s-1 for trimethyl-aziridinyl-1,4-benzoquinone (pH 7.0, 0.1 M potassium phosphate, 1 mM EDTA, 25°C); Plasmodium falciparum [Grellier 2010]
- 0.7 mM-1 s-1 for trimethyl-1,4-benzoquinone (pH 7.0, 0.1 M potassium phosphate, 1 mM EDTA, 25°C); Plasmodium falciparum [Grellier 2010]
- 0.8 mM-1 s-1 for diethyl [2,5-bis(aziridin-1-yl)-3,6-dioxocyclohexa-1,4-diene-1,4-diyl]biscarbamate (kcat_Km above 0.8 1/sec*mM, pH 7.0, 0.1 M potassium phosphate, 1 mM EDTA, 25°C); Plasmodium falciparum [Grellier 2010]
- 1 mM-1 s-1 for tetramethyl-1,4-benzoquinone (pH 7.0, 0.1 M potassium phosphate, 1 mM EDTA, 25°C); Plasmodium falciparum [Grellier 2010]
- 1.8 mM-1 s-1 for 2-methyl-1,4-naphthoquinone (pH 7.0, 0.1 M potassium phosphate, 1 mM EDTA, 25°C); Plasmodium falciparum [Grellier 2010]
- 1520 mM-1 s-1 for glutathione disulfide (enzyme variant GR1.1, pH 7.6, 22°C); Populus trichocarpa [Liu 2020]
- 16800 mM-1 s-1 for NADPH (in 100 mM potassium phosphate buffer, pH 7.4, 4 mM EDTA, at 37°C); Rattus norvegicus [Can 2010]
- 2.95 mM-1 s-1 for glutathione disulfide (pH 7.8, 37°C); Haemonchus contortus [Plancarte 2017]
- 225 mM-1 s-1 for NADPH (enzyme variant GR2, pH 7.6, 22°C); Populus trichocarpa [Liu 2020]
- 3.2 mM-1 s-1 for 1,4-dihydroxy-9,10-anthraquinone (pH 7.0, 0.1 M potassium phosphate, 1 mM EDTA, 25°C); Plasmodium falciparum [Grellier 2010]
- 320 mM-1 s-1 for glutathione disulfide (enzyme variant GR2, pH 7.6, 22°C); Populus trichocarpa [Liu 2020]
- 360 mM-1 s-1 for 5-hydroxy-1,4-naphthoquinone (pH 7.0, 0.1 M potassium phosphate, 1 mM EDTA, 25°C); Plasmodium falciparum [Grellier 2010]
- 4.2 mM-1 s-1 for 9,10-phenanthrene quinone (pH 7.0, 0.1 M potassium phosphate, 1 mM EDTA, 25°C); Plasmodium falciparum [Grellier 2010]
- 40 mM-1 s-1 for 2,5-bis(aziridin-1-yl)cyclohexa-2,5-diene-1,4-dione (pH 7.0, 0.1 M potassium phosphate, 1 mM EDTA, 25°C); Plasmodium falciparum [Grellier 2010]
- 430 mM-1 s-1 for 5,8-Dihydroxy-1,4-naphthoquinone (pH 7.0, 0.1 M potassium phosphate, 1 mM EDTA, 25°C); Plasmodium falciparum [Grellier 2010]
- 439.8 mM-1 s-1 for glutathione disulfide (in 100 mM potassium phosphate buffer (pH 8.0), at 25°C); Ipomoea batatas [Chen 2009]
- 46.7 mM-1 s-1 for NADPH (4°C, pH not specified in the publication); Colwellia psychrerythraea [Ji 2015]
- 4850 mM-1 s-1 for glutathione disulfide (in 100 mM potassium phosphate buffer, pH 7.4, 4 mM EDTA, at 37°C); Rattus norvegicus [Can 2010]
- 5.2 mM-1 s-1 for 1,4-Naphthoquinone (pH 7.0, 0.1 M potassium phosphate, 1 mM EDTA, 25°C); Plasmodium falciparum [Grellier 2010]
- 530 mM-1 s-1 for NADPH (enzyme variant GR1.2, pH 7.6, 22°C); Populus trichocarpa [Liu 2020]
- 5790 mM-1 s-1 for glutathione disulfide (enzyme variant GR1.2, pH 7.6, 22°C); Populus trichocarpa [Liu 2020]
- 6.5 mM-1 s-1 for 2,6-dimethyl-1,4-benzoquinone (pH 7.0, 0.1 M potassium phosphate, 1 mM EDTA, 25°C); Plasmodium falciparum [Grellier 2010]
- 63.3 mM-1 s-1 for NADPH (25°C, pH not specified in the publication); Colwellia psychrerythraea [Ji 2015]
- 760 mM-1 s-1 for NADPH (enzyme variant GR1.1, pH 7.6, 22°C); Populus trichocarpa [Liu 2020]
- 959.3 mM-1 s-1 for NADPH (in 100 mM potassium phosphate buffer (pH 8.0), at 25°C); Ipomoea batatas [Chen 2009]

Specific activity:
- 9523 units/mg enzyme after 21fold purification; Pisum sativum [Romero-Puertas 2006]
- activity decreases with age of the organism; Mus musculus, Homo sapiens, Rattus norvegicus [Schirmer 1989]
- assay methods; Escherichia coli, Rattus norvegicus, Bos taurus [Williams 1971, Carlberg 1985a]
- enzyme activity in the different cell lines; Homo sapiens [Bjoerkhem-Bergman 2002]
- relative activity and reaction velocity with diverse FAD analogues; Homo sapiens [Krauth-Siegel 1985]
- 0.009 µmol/min/mg (chloroquine-sensitive strain D10, crude extract); Plasmodium falciparum [Sarma 2003]
- 0.009 µmol/min/mg (hemolysate, at 25°C, pH 8.0); Homo sapiens [Sentuerk 2008]
- 0.0097 µmol/min/mg (hemolysate, at 25°C, pH 8.0); Homo sapiens [Senturk 2009]
- 0.01 µmol/min/mg (hemolysate, at 25°C, pH 8.0); Homo sapiens [Senturk 2008]
- 0.013 µmol/min/mg (chloroquine-resistant strains 7G8 and FCR3, crude extract); Plasmodium falciparum [Sarma 2003]
- 0.022 µmol/min/mg (chloroquine-resistant strain Dd2, crude extract); Plasmodium falciparum [Sarma 2003]
- 0.023 µmol/min/mg (chloroquine-sensitive strain S106, crude extract); Plasmodium falciparum [Sarma 2003]
- 0.03 µmol/min/mg (brain homogenate); Bos taurus [Dringen 2002]
- 0.033 µmol/min/mg (chloroquine-sensitive strain 3D7, crude extract); Plasmodium falciparum [Sarma 2003]
- 0.035 µmol/min/mg (chloroquine-sensitive strain HB3, crude extract); Plasmodium falciparum [Sarma 2003]
- 0.0362 µmol/min/mg (purified enzyme, at pH 7.0 and 22°C); Setaria cervi [Arora 2013]
- 0.039 µmol/min/mg (using NADH as electron donor); Xanthomonas campestris [Loprasert 2005]
- 0.045 µmol/min/mg (using NADPH as electron donor); Xanthomonas campestris [Loprasert 2005]
- 0.047 µmol/min/mg (chloroquine-resistant strain K1, crude extract); Plasmodium falciparum [Sarma 2003]
- 0.11 µmol/min/mg (crude liver homogenate, in 100 mM potassium phosphate buffer, pH 7.4, 4 mM EDTA, at 37°C); Rattus norvegicus [Can 2010]
- 0.118 µmol/min/mg (pH 7.8, 37°C); Haemonchus contortus [Plancarte 2017]
- 0.119 µmol/min/mg (crude supernatant of anoxic enzyme); Trachemys scripta [Willmore 2007]
- 0.246 µmol/min/mg; Euglena gracilis [Montrichard 1999]
- 0.331 µmol/min/mg (purified enzyme); Acidithiobacillus thiooxidans [Tano 1976]
- 0.418 µmol/min/mg (crude supernatant of aerobic enzyme); Trachemys scripta [Willmore 2007]
- 0.46 µmol/min/mg (enzyme from soluble extract, at 30°C and pH 7.5); Phaeodactylum tricornutum [Arias 2010]
- 1.07 µmol/min/mg (in C6 glioma cells, pH and temperature not specified in the publication); Rattus norvegicus [Yang 2006]
- 1.18 µmol/min/mg; Achromobacter starkeyi [Ruiz-Herrera 1968]
- 1.41 µmol/min/mg; Escherichia coli [Williams 1971]
- 1.44 µmol/min/mg (anoxic enzyme after 109fold purification); Trachemys scripta [Willmore 2007]
- 1.5 µmol/min/mg (enzyme from hemolysate, at pH 8.0 and 25°C); Homo sapiens [Karaman 2012]
- 101.8 µmol/min/mg (25°C, pH not specified in the publication); Rattus norvegicus [Adem 2016]
- 108 µmol/min/mg; Spinacia oleracea [Wirth 1978]
- 114 µmol/min/mg (purified enzyme); Bos taurus [Cunningham 1994]
- 114 µmol/min/mg (purified enzyme from erythrocyte); Bos taurus [Dringen 2002]
- 120 µmol/min/mg (purified enzyme); Pisum sativum [Bielawski 1986]
- 120 µmol/min/mg (purified enzyme from liver); Gallus gallus [Erat 2005a]
- 124.7 µmol/min/mg (pH 7.2, 25°C); Lithobates sylvaticus [Dawson 2017]
- 125 µmol/min/mg; Sus scrofa [Mannervik 1976]
- 139 µmol/min/mg (purified in vitro-synthesized enzyme, 30°C, 0.002 mM FAD); Escherichia coli [Knapp 2004]
- 140 µmol/min/mg (purified enzyme); Saccharomyces cerevisiae [Carlberg 1977]
- 145 µmol/min/mg (purified enzyme from brain); Bos taurus [Dringen 2002]
- 146 µmol/min/mg; Pisum sativum [Connell 1986]
- 147 µmol/min/mg (purified enzyme from liver); Bos taurus [Dringen 2002]
- 150 µmol/min/mg; Oryza sativa [Ida 1971a]
- 153 µmol/min/mg; Saccharomyces cerevisiae [Colman 1971]
- 158 µmol/min/mg; Mus musculus [Lopez-Barea 1979]
- 165 µmol/min/mg; Homo sapiens [Harding 1973]
- 168.8 µmol/min/mg (pH 7.5, 25°C); Psychrobacter sp. ANT206 [Wang 2020]
- 18.6 µmol/min/mg (using NADPH as substrate, in 50 mM phosphate buffer at pH 7.0); Mus musculus [Pivetta 2006]
- 180 µmol/min/mg; Oryctolagus cuniculus [Zanetti 1979]
- 180 µmol/min/mg (purified liver enzyme); Oryctolagus cuniculus [Dringen 2002]
- 185.5 µmol/min/mg; Bos taurus [Ulusu 2007]
- 193 µmol/min/mg (purified enzyme from brain); Ovis aries [Dringen 2002]
- 193.3 µmol/min/mg; Ovis aries [Acan 1989]
- 2.9 µmol/min/mg (purified enzyme); Rhodospirillum rubrum [Boll 1969]
- 20.75 µmol/min/mg (after 2139fold purification, at 25°C, pH 8.0); Homo sapiens [Senturk 2009]
- 204 µmol/min/mg; Rattus norvegicus, Bos taurus [Carlberg 1985a]
- 204 µmol/min/mg (purified enzyme); Bos taurus [Carlberg 1981b]
- 207 µmol/min/mg; Rattus norvegicus [Carlberg 1975]
- 207 µmol/min/mg (purified enzyme from liver); Rattus norvegicus [Dringen 2002]
- 207 µmol/min/mg (purified protein, with NADPH); Homo sapiens [Nakashima 1976]
- 221 µmol/min/mg (purified enzyme); Sus scrofa [Boggaram 1979]
- 23 µmol/min/mg (2555fold purified enzyme, at 25°C, pH 8.0); Homo sapiens [Sentuerk 2008]
- 238 µmol/min/mg; Limnospira maxima [Rendon 1986]
- 240 µmol/min/mg; Homo sapiens [Schirmer 1989]
- 240 µmol/min/mg (purified enzyme); Homo sapiens [Worthington 1974]
- 240 µmol/min/mg (purified enzyme from erythrocyte); Homo sapiens [Dringen 2002]
- 246 µmol/min/mg; Spinacia oleracea [Halliwell 1978]
- 246 µmol/min/mg (recombinant purified enzyme); Anabaena sp. [Jiang 1999]
- 248 µmol/min/mg; Equus caballus [Garcia-Alfonso 1993]
- 248 µmol/min/mg (purified liver enzyme); Equus caballus [Dringen 2002]
- 249 µmol/min/mg (purified enzyme); Anabaena sp. [Serrano 1984]
- 250 µmol/min/mg (after 2356fold purification, in 100 mM potassium phosphate buffer, pH 7.4, 4 mM EDTA, at 37°C); Rattus norvegicus [Can 2010]
- 250 µmol/min/mg (purified enzyme); Homo sapiens [Worthington 1976]
- 262 µmol/min/mg (purified enzyme); Homo sapiens [Cunningham 1994]
- 269 µmol/min/mg; Rattus norvegicus [Carlberg 1985a]
- 269 µmol/min/mg (purified enzyme); Rattus norvegicus [Carlberg 1981a]
- 27.45 µmol/min/mg; Oncorhynchus mykiss [Tekman 2008]
- 273 µmol/min/mg; Onobrychis viciifolia [Kidambi 1990]
- 28 µmol/min/mg (after 2800fold purification, at 25°C, pH 8.0); Homo sapiens [Senturk 2008]
- 28.4 µmol/min/mg; Allochromatium vinosum [Chung 1975]
- 281 µmol/min/mg; Medicago sativa [Kidambi 1990]
- 314 µmol/min/mg (after 209fold purification, at pH 8.0 and 25°C); Homo sapiens [Karaman 2012]
- 320 µmol/min/mg (purified enzyme); Hemicentrotus pulcherrimus [Ii 1974]
- 334 µmol/min/mg (recombinant additional enzyme in Escherichia coli); Escherichia coli [Scrutton 1987]
- 34 µmol/min/mg (purified enzyme, with NADH); Homo sapiens [Nakashima 1976]
- 350 µmol/min/mg (purified enzyme); Acidithiobacillus ferrooxidans [Sugio 1995]
- 361 µmol/min/mg (purified enzyme); Escherichia coli [Mata 1984]
- 373.3 µmol/min/mg (purified enzyme); Chlamydomonas reinhardtii [Takeda 1993]
- 4.9 µmol/min/mg (purified enzyme, substrate glutathione disulfide); Taenia crassiceps [Rendon 2004]
- 42-60 µmol/min/mg (purified enzyme); Chlamydomonas reinhardtii [Serrano 1993]
- 484 µmol/min/mg (purified native enzyme); Physarum polycephalum [Minami 2003]
- 5.03 µmol/min/mg (purified enzyme); Moniezia expansa [McCallum 1995]
- 5.5 µmol/min/mg (aerobic enzyme after 109fold purification); Trachemys scripta [Willmore 2007]
- 5.63 µmol/min/mg (in HepG2 cells, pH and temperature not specified in the publication); Homo sapiens [Yang 2006]
- 50.75 µmol/min/mg (purified erythrocyte enzyme); Homo sapiens [Erat 2005b]
- 505 µmol/min/mg (purified enzyme); Escherichia coli [Pigiet 1977]
- 51.25 µmol/min/mg (pH 7.6, and temperature not specified in the publication); Rattus norvegicus [Gonul Baltaci 2018]
- 61.2 µmol/min/mg; Phycomyces blakesleeanus [Montero 1988]
- 62.5 µmol/min/mg (purified enzyme from erythrocytes); Bos taurus [Erat 2003]
- 643 µmol/min/mg (89.8fold purified enzyme, in 50 mM potassium phosphate buffer pH 7.0, at 25°C); Setaria cervi [Yadav 2013]
- 7.16 µmol/min/mg (homogenate, in 50 mM potassium phosphate buffer pH 7.0, at 25°C); Setaria cervi [Yadav 2013]
- 73.3 µmol/min/mg (after 161fold purification, at 30°C and pH 7.5); Phaeodactylum tricornutum [Arias 2010]
- 86.9 µmol/min/mg (purified enzyme); Cyberlindnera mrakii [Miki 1996]
- 96 µmol/min/mg (purified enzyme); Triticum aestivum [Lascano 2001]

Enzyme: EC 1.8.1.7: glutathione-disulfide reductase.

References:
[Williams 1976] Williams, C.H. Flavin-containing dehydrogenases (1976), The Enzymes, 3rd Ed. (Boyer, P. D. , ed. ), 13, 89-173.
[Schirmer 1989] Schirmer, R.H.; Krauth-Siegel, R.L.; Schulz, G.E. Glutathione reductase (1989), Coenzymes and cofactors, Glutathione, Chem. Biochem. Med. Aspects Pt. A (Dolphin D, Poulson R, Avromonic O, eds. ) John Wiley & Sons, New York, 3, 553-596.
[Colman 1971] Colman, R.F. Glutathione reductase (yeast) (1971), Methods Enzymol., 17, 500-503.
[Williams 1971] Williams, C.H.; Arscott, L.D. Glutathione reductase (Escherichia coli) (1971), Methods Enzymol., 17, 503-509.
[Carlberg 1985a] Carlberg, I.; Mannervik, B. Glutathione reductase (1985), Methods Enzymol., 113, 484-490.
[Ruiz-Herrera 1968] Ruiz-Herrera, J.; Amezcua-Ortega, R.; Trujillo, A. Purification and properties of a disulfide reductase obtained from Achromobacter starkeyi (1968), J. Biol. Chem., 243, 4083-4088.
[Scrutton 1987] Scrutton, N.S.; Berry, A.; Perham, R.N. Purification and characterization of glutathione reductase encoded by a cloned and over-expressed gene in Escherichia coli (1987), Biochem. J., 245, 875-880.
[Kidambi 1990] Kidambi, S.P.; Mahan, J.R.; Matches, A.G. Purification and thermal dependence of glutathione reductase from two forage legume species (1990), Plant Physiol., 92, 363-367.
[Acan 1989] Acan, N.L.; Tezcan, E.F. Sheep brain glutathione reductase: purification and general properties (1989), FEBS Lett., 250, 72-74.
[Montero 1988] Montero, S.; De Arriaga, D.; Soler, J. Purification and characterization of glutathione reductase from mycelium of Phycomyces blakesleeanus (1988), Biochim. Biophys. Acta, 952, 56-66.
[Boggaram 1979] Boggaram, V.; Brobjer, T.; Larson, K.; Mannervik, B. Purification of glutathione reductase from porcine erythrocytes by the use of affinity chromatography on 2,5-ADP-Sepharose 4B and crystallization of the enzyme (1979), Anal. Biochem., 98, 335-340.
[Harding 1973] Harding, J.J. Affinity chromatography in the purification of glutathione reductase (1973), J. Chromatogr., 77, 191-199.
[Worthington 1974] Worthington, D.J.; Rosemeyer, M.A. Human glutathione reductase: purification of the crystalline enzyme from erythrocytes (1974), Eur. J. Biochem., 48, 167-177.
[Worthington 1976] Worthington, D.J.; Rosemeyer, M.A. Glutathione reductase from human erythrocytes. Catalytic properties and aggregation (1976), Eur. J. Biochem., 67, 231-238.
[Nakashima 1976] Nakashima, K.; Miwa, S.; Yamauchi, K. Human erythrocyte glutathione reductase. I. Purification and properties (1976), Biochim. Biophys. Acta, 445, 309-323.
[Krauth-Siegel 1985] Krauth-Siegel, R.L.; Schirmer, R.H.; Ghisla, S. FAD analogues as prosthetic groups of human glutathione reductase. Properties of the modified enzyme species and comparisons with the active site structure (1985), Eur. J. Biochem., 148, 335-344.
[Connell 1986] Connell, J.P.; Mullet, J.E. Pea chloroplast glutathione reductase: purification and characterization (1986), Plant Physiol., 82, 351-356.
[Bielawski 1986] Bielawski, W.; Joy, K.W. Properties of glutathione reductase from chloroplasts and roots of pea (1986), Phytochemistry, 25, 2261-2265.
[Rendon 1986] Rendon, J.L.; Calcagno, M.; Mendoza-Hernandez, G.; Ondarza, R.N. Purification, properties, and oligomeric structure of glutathione reductase from the cyanobacterium Spirulina maxima (1986), Arch. Biochem. Biophys., 248, 215-223.
[Zanetti 1979] Zanetti, G. Rabbit liver glutathione reductase. Purification and properties (1979), Arch. Biochem. Biophys., 198, 241-246.
[Mata 1984] Mata, A.M.; Pinto, M.C. Purification by affinity chromatography of glutathione reductase (EC 1.6.4.2) from Escherichia coli and characterization of such enzyme (1984), Z. Naturforsch. C, 39, 908-915.
[Carlberg 1981a] Carlberg, I.; Altmejd, B.; Mannervik, B. Purification and immunological studies of glutathione reductase from rat liver. Evidence for an antigenic determinant at the nucleotide-binding domain of the enzyme (1981), Biochim. Biophys. Acta, 677, 146-152.
[Serrano 1984] Serrano, A.; Rivas, J.; Losada, M. Purification and properties of glutathione reductase from the cyanobacterium Anabaena sp. strain 7119 (1984), J. Bacteriol., 158, 317-324.
[Carlberg 1981b] Carlberg, I.; Mannervik, B. Purification and characterization of glutathione reductase from calf liver. An improved procedure for affinity chromatography on 2,5-ADP-Sepharose 4B (1981), Anal. Biochem., 116, 531-536.
[Lopez-Barea 1979] Lopez-Barea, J.; Lee, C.Y. Mouse-liver glutathione reductase. Purification, kinetics, and regulation (1979), Eur. J. Biochem., 98, 487-499.
[Wirth 1978] Wirth, E.; Latzko, E. Partial purification and properties of spinach leaf glutathione reductase (1978), Z. Pflanzenphysiol., 89, 69-75.
[Halliwell 1978] Halliwell, B.; Foyer, C.H. Properties and physiological function of a glutathione reductase purified from spinach leaves by affinity chromatography (1978), Planta, 139, 9-17.
[Carlberg 1977] Carlberg, I.; Mannervik, B. Purification by affinity chromatography of yeast glutathione reductase, the enzyme responsible for the NADPH-dependent reduction of the mixed disulfide of coenzyme A and glutathione (1977), Biochim. Biophys. Acta, 484, 268-274.
[Pigiet 1977] Pigiet, V.P.; Conley, R.R. Purification of thioredoxin, thioredoxin reductase, and glutathione reductase by affinity chromatography (1977), J. Biol. Chem., 252, 6367-6372.
[Tano 1976] Tano, T.; Ishii, K.; Sugio, T.; Imai, K. A NADPH:glutathione oxidoreductase isolated from Thiobacillus thiooxidans (1976), Agric. Biol. Chem., 40, 1879-1880.
[Mannervik 1976] Mannervik, B.; Jacobsson, K.; Boggaram, V. Purification of glutathione reductase from erythrocytes by the use of affinity chromatography on 2, 5-ADP-Sepharose 4-B (1976), FEBS Lett., 66, 221-224.
[Carlberg 1975] Carlberg, I.; Mannervik, B. Purification and characterization of the flavoenzyme glutathione reductase from rat liver (1975), J. Biol. Chem., 250, 5475-5480.
[Chung 1975] Chung, Y.C.; Hurlbert, R.E. Purification and properties of the glutathione reductase of Chromatium vinosum (1975), J. Bacteriol., 123, 203-211.
[Ii 1974] Ii, I.; Sakai, H. Glutathione reductase in the sea urchin egg. I. Purification and general properties (1974), Biochim. Biophys. Acta, 350, 141-150.
[Ida 1971a] Ida, S.; Morita, Y. Studies on respiratory enzymes in rice kernel. Part VII. Purification of an acidic flavoprotein, glutathione reductase, from rice embryos (1971), Agric. Biol. Chem., 35, 1542-1549.
[Boll 1969] Boll, M. Glutathione reductase from Rhodospirillum rubrum (1969), Arch. Mikrobiol., 66, 374-388.
[McCallum 1995] McCallum, M.J.; Barrett, J. The purification and properties of glutathione reductase from the cestode Moniezia expansa (1995), Int. J. Biochem. Cell Biol., 27, 393-401.
[Garcia-Alfonso 1993] Garcia-Alfonso, C.; Martinez-Galisteo, E.; Llobell, A.; Barcena, J.A.; Lopez-Barea, J. Horse-liver glutathione reductase: purification and characterization (1993), Int. J. Biochem., 25, 61-68.
[Serrano 1993] Serrano, A.; Llobell, A. Occurrence of two isoforms of glutathione reductase in the green alga Chlamydomonas reinhardtii (1993), Planta, 190, 199-205.
[Cunningham 1994] Cunningham, M.L.; Zvelebil, M.J.J.M.; Fairlamb, A.H. Mechanism of inhibition of trypanothione reductase and glutathione reductase by trivalent organic arsenicals (1994), Eur. J. Biochem., 221, 285-295.
[Takeda 1993] Takeda, T.; Ishikawa, T.; Shigeoka, S.; Hirayama, O.; Mitsunaga, T. Purification and characterization of glutathione reductase from Chlamydomonas reinhardtii (1993), J. Gen. Microbiol., 139, 2233-2238.
[Jiang 1999] Jiang, F.; Mannervik, B. Optimized heterologous expression of glutathione reductase from cyanobacterium Anabaena PCC 7120 and characterization of the recombinant protein (1999), Protein Expr. Purif., 15, 92-98.
[Miki 1996] Miki, T.; Tsujimoto, Y.; Miyabe, S.; Sugiyama, K.i.; Izawa, S.; Inoue, Y.; Kimura, A. Oxidative stress response in yeast: purification and characterization of glutathione reductase from Hansenula mrakii (1996), Biosci. Biotechnol. Biochem., 60, 1207-1209.
[Sugio 1995] Sugio, T.; Matsugi, S.; Tanaka, T.; Fujita, M.; Tano, T. Purification and some properties of glutathione reductase from iron-oxidizing bacterium Thiobacillus ferrooxidans (1995), Biosci. Biotechnol. Biochem., 59, 1568-1570.
[Lascano 2001] Lascano, H.R.; Casano, L.M.; Melchiorre, M.N.; Trippi, V.S. Biochemical and molecular characterisation of wheat chloroplastic glutathione reductase (2001), Biol. Plant., 44, 509-516.
[Stoll 1997] Stoll, V.S.; Simpson, S.J.; Krauth-Siegel, R.L.; Walsh, C.T.; Pai, E.F. Glutathione reductase turned into trypanothione reductase: structural analysis of an engineered change in substrate specificity (1997), Biochemistry, 36, 6437-6447.
[Montrichard 1999] Montrichard, F.; Le Guen, F.; Laval-Martin, D.L.; Davioud-Charvet, E. Evidence for the co-existence of glutathione reductase and trypanothione reductase in the non-trypanosomatid Euglenozoa: Euglena gracilis Z (1999), FEBS Lett., 442, 29-33.
[Gallwitz 1999] Gallwitz, H.; Bonse, S.; Martinez-Cruz, A.; Schlichting, I.; Schumacher, K.; Krauth-Siegel, R.L. Ajoene is an inhibitor and subversive substrate of human glutathione reductase and Trypanosoma cruzi trypanothione reductase: crystallographic, kinetic, and spectroscopic studies (1999), J. Med. Chem., 42, 364-372.
[Erat 2005a] Erat, M.; Demir, H.; Sakiroglu, H. Purification of glutathione reductase from chicken liver and investigation of kinetic properties (2005), Appl. Biochem. Biotechnol., 125, 127-138.
[Bjoerkhem-Bergman 2002] Bjoerkhem-Bergman, L.; Jonsson, K.; Eriksson, L.C.; Olsson, J.M.; Lehmann, S.; Paul, C.; Bjornstedt, M. Drug-resistant human lung cancer cells are more sensitive to selenium cytotoxicity. Effects on thioredoxin reductase and glutathione reductase (2002), Biochem. Pharmacol., 63, 1875-1884.
[Knapp 2004] Knapp, K.G.; Swartz, J.R. Cell-free production of active E. coli thioredoxin reductase and glutathione reductase (2004), FEBS Lett., 559, 66-70.
[Savvides 2002] Savvides, S.N.; Scheiwein, M.; Bohme, C.C.; Arteel, G.E.; Karplus, P.A.; Becker, K.; Schirmer, R.H. Crystal structure of the antioxidant enzyme glutathione reductase inactivated by peroxynitrite (2002), J. Biol. Chem., 277, 2779-2784.
[Erat 2005b] Erat, M.; Sakiroglu, H.; Ciftci, M. Effects of some antibiotics on glutathione reductase activities from human erythrocytes in vitro and from rat erythrocytes in vivo (2005), J. Enzyme Inhib. Med. Chem., 20, 69-74.
[Minami 2003] Minami, Y.; Kohama, T.; Sekimoto, Y.J.; Akasaka, K.; Matsubara, H. Isolation and characterization of glutathione reductase from Physarum polycephalum and stage-specific expression of the enzyme in life-cycle stages with different oxidation-reduction levels (2003), J. Eukaryot. Microbiol., 50, 317-323.
[Sarma 2003] Sarma, G.N.; Savvides, S.N.; Becker, K.; Schirmer, M.; Schirmer, R.H.; Karplus, P.A. Glutathione reductase of the malarial parasite Plasmodium falciparum: crystal structure and inhibitor development (2003), J. Mol. Biol., 328, 893-907.
[Dringen 2002] Dringen, R.; Gutterer, J.M. Glutathione reductase from bovine brain (2002), Methods Enzymol., 348, 281-288.
[Rendon 2004] Rendon, J.L.; del Arenal, I.P.; Guevara-Flores, A.; Uribe, A.; Plancarte, A.; Mendoza-Hernandez, G. Purification, characterization and kinetic properties of the multifunctional thioredoxin-glutathione reductase from Taenia crassiceps metacestode (cysticerci) (2004), Mol. Biochem. Parasitol., 133, 61-69.
[Erat 2003] Erat, M.; Sakiroglu, H.; Ciftci, M. Purification and characterization of glutathione reductase from bovine erythrocytes (2003), Prep. Biochem. Biotechnol., 33, 283-300.
[Henderson 1991] Henderson, G.B.; Murgolo, N.J.; Kuriyan, J.; Osapay, K.; Kominos, D.; Berry, A.; Scrutton, N.S.; Hinchliffe, N.W.; Perham, R.N.; Cerami, A. Engineering the substrate specificity of glutathione reductase toward that of trypanothione reduction (1991), Proc. Natl. Acad. Sci. USA, 88, 8769-8773.
[Loprasert 2005] Loprasert, S.; Whangsuk, W.; Sallabhan, R.; Mongkolsuk, S. The unique glutathione reductase from Xanthomonas campestris: gene expression and enzyme characterization (2005), Biochem. Biophys. Res. Commun., 331, 1324-1330.
[Pivetta 2006] Pivetta, L.A.; Dafre, A.L.; Zeni, G.; Rocha, J.B.; Farina, M. Acetaldehyde does not inhibit glutathione peroxidase and glutathione reductase from mouse liver in vitro (2006), Chem. Biol. Interact., 159, 196-204.
[Willmore 2007] Willmore, W.G.; Storey, K.B. Purification and properties of glutathione reductase from liver of the anoxia-tolerant turtle, Trachemys scripta elegans (2007), Mol. Cell. Biochem., 297, 139-149.
[Romero-Puertas 2006] Romero-Puertas, M.C.; Corpas, F.J.; Sandalio, L.M.; Leterrier, M.; Rodriguez-Serrano, M.; Del Rio, L.A.; Palma, J.M. Glutathione reductase from pea leaves: Response to abiotic stress and characterization of the peroxisomal isozyme (2006), New Phytol., 170, 43-52.
[Yang 2006] Yang, M.S.; Chan, H.W.; Yu, L.C. Glutathione peroxidase and glutathione reductase activities are partially responsible for determining the susceptibility of cells to oxidative stress (2006), Toxicology, 226, 126-130.
[Tekman 2008] Tekman, B.; Ozdemir, H.; Senturk, M.; Ciftci, M. Purification and characterization of glutathione reductase from rainbow trout (Oncorhynchus mykiss) liver and inhibition effects of metal ions on enzyme activity (2008), Comp. Biochem. Physiol. C, 148, 117-121.
[Ulusu 2007] Ulusu, N.N.; Tandogan, B. Purification and kinetic properties of glutathione reductase from bovine liver (2007), Mol. Cell. Biochem., 303, 45-51.
[Morin 2008] Morin, C.; Besset, T.; Moutet, J.C.; Fayolle, M.; Brueckner, M.; Limosin, D.; Becker, K.; Davioud-Charvet, E. The aza-analogues of 1,4-naphthoquinones are potent substrates and inhibitors of plasmodial thioredoxin and glutathione reductases and of human erythrocyte glutathione reductase (2008), Org. Biomol. Chem., 6, 2731-2742.
[Angelucci 2008] Angelucci, F.; Miele, A.E.; Boumis, G.; Dimastrogiovanni, D.; Brunori, M.; Bellelli, A. Glutathione reductase and thioredoxin reductase at the crossroad: the structure of Schistosoma mansoni thioredoxin glutathione reductase (2008), Proteins, 72, 936-945.
[Yu 2007] Yu, J.; Zhou, C. Crystal structure of glutathione reductase Glr1 from the yeast Saccharomyces cerevisiae (2007), Proteins Struct. Funct. Bioinform., 68, 972-979.
[Sentuerk 2008] Sentuerk, M.; Guelcin, I.; Ciftci, M.; Kuefrevioglu, O.I. Dantrolene inhibits human erythrocyte glutathione reductase (2008), Biol. Pharm. Bull., 31, 2036-2039.
[Chen 2009] Chen, C.J.; Huang, C.Y.; Huang, J.K.; Lin, C.Y.; Lin, C.T. Cloning, expression, and purification of a functional glutathione reductase from sweet potato (Ipomoea batatas [L.] Lam): Kinetic studies and characterization (2009), J. Agric. Food Chem., 57, 4403-4408.
[Senturk 2008] Senturk, M.; Kufrevioglu, O.I.; Ciftci, M. Effects of some antibiotics on human erythrocyte glutathione reductase: an in vitro study (2008), J. Enzyme Inhib. Med. Chem., 23, 144-148.
[Senturk 2009] Senturk, M.; Irfan Kufrevioglu, O.; Ciftci, M. Effects of some analgesic anaesthetic drugs on human erythrocyte glutathione reductase: an in vitro study (2009), J. Enzyme Inhib. Med. Chem., 24, 420-424.
[Arias 2010] Arias, D.G.; Marquez, V.E.; Beccaria, A.J.; Guerrero, S.A.; Iglesias, A.A. Purification and characterization of a glutathione reductase from Phaeodactylum tricornutum (2010), Protist, 161, 91-101.
[Grellier 2010] Grellier, P.; Maroziene, A.; Nivinskas, H.; Sarlauskas, J.; Aliverti, A.; Cenas, N. Antiplasmodial activity of quinones: roles of aziridinyl substituents and the inhibition of Plasmodium falciparum glutathione reductase (2010), Arch. Biochem. Biophys., 494, 32-39.
[Can 2010] Can, B.; Kulaksiz Erkmen, G.; Dalmizrak, O.; Ogus, I.H.; Ozer, N. Purification and characterisation of rat kidney glutathione reductase (2010), Protein J., 29, 250-256.
[Karaman 2012] Karaman, M.; Akkemik, E.; Budak, H.; Ciftci, M. In vitro effects of some drugs on human erythrocyte glutathione reductase (2012), J. Enzyme Inhib. Med. Chem., 27, 18-23.
[Arora 2013] Arora, K.; Ahmad, R.; Srivastava, A. Purification and characterization of glutathione reductase (E.C. 1.8.1.7) from bovine filarial worms Setaria cervi (2013), J. Parasit. Dis., 37, 94-104.
[Yadav 2013] Yadav, S.S.; Srikanth, E.; Singh, N.; Rathaur, S. Identification of GR and TrxR systems in Setaria cervi: Purification and characterization of glutathione reductase (2013), Parasitol. Int., 62, 193-198.
[Plancarte 2017] Plancarte, A.; Nava, G.; Munguia, J.A. A new thioredoxin reductase with additional glutathione reductase activity in Haemonchus contortus (2017), Exp. Parasitol., 177, 82-92 .
[Ji 2015] Ji, M.; Barnwell, C.V.; Grunden, A.M. Characterization of recombinant glutathione reductase from the psychrophilic Antarctic bacterium Colwellia psychrerythraea (2015), Extremophiles, 19, 863-874 .
[Adem 2016] Adem, S.; Ciftci, M. Purification and Characterization of glucose 6-phosphate dehydrogenase, 6-phosphogluconate dehydrogenase, and glutathione reductase from rat heart and inhibition effects of furosemide, digoxin, and dopamine on the enzymes aActivities (2016), J. Biochem. Mol. Toxicol., 30, 295-301 .
[Dawson 2017] Dawson, N.J.; Storey, K.B. Passive regeneration of glutathione Glutathione reductase regulation from the freeze-tolerant North American wood frog, Rana sylvatica (2017), J. Exp. Biol., 220, 3162-3171 .
[Gonul Baltaci 2018] Gonul Baltaci, N.; Guler, C.; Ceylan, H.; Kalin, S.N.; Adem, S.; Kocpinar, E.F.; Erdogan, O.; Budak, H. In vitro and in vivo effects of iron on the expression and activity of glucose 6-phosphate dehydrogenase, 6-phosphogluconate dehydrogenase, and glutathione reductase in rat spleen (2018), J. Biochem. Mol. Toxicol., 2018, e22229 .
[Venancio-Brochi 2021] Venancio-Brochi, J.C.; Pereira, L.M.; Calil, F.A.; Teixeira, O.; Baroni, L.; Abreu-Filho, P.G.; Braga, G.U.L.; Nonato, M.C.; Yatsuda, A.P. Glutathione reductase A cytoplasmic antioxidant enzyme and a potential target for phenothiazinium dyes in Neospora caninum (2021), Int. J. Biol. Macromol., 187, 964-975 .
[Wang 2020] Wang, Y.; Wang, Q.; Hou, Y. A new cold-adapted and salt-tolerant glutathione reductase from antarctic psychrophilic bacterium Psychrobacter sp. and its resistance to oxidation (2020), Int. J. Mol. Sci., 21, 420 .
[Liu 2020] Liu, H.J.; Wang, X.; Yang, Z.L.; Ren, L.L.; Qian, T.T. Identification and biochemical characterization of the glutathione reductase family from Populus trichocarpa (2020), Plant Sci., 294, 110459 .